Curated chemical-gene interactions, Comparative Toxicogenomics Database
Organism: Homo sapiens

The compound results in decreased expression of protein:
- CCNA1, CCNB1, CCND1, CCNE1 (PMID 21616090)
- BCL2, HIF1A, VEGFA (PMID 25446852)

The compound results in increased phosphorylation of protein:
- ATM, CHEK2, H2AX, MAPK1, MAPK3, MDM2 (PMID 21616090)

The compound results in increased cleavage of protein:
- CASP2, CASP7, PARP1 (PMID 21616090)
- CASP3 (PMID 25446852)

The compound results in decreased phosphorylation of protein:
- MTOR, RPS6KB1 (PMID 25446852)
- ATR (PMID 21616090)

The compound results in increased expression of protein:
- CDKN1A, TP53 (PMID 21616090)
- BAX (PMID 25446852)

The compound results in decreased activity of protein:
- CYP19A1 (PMID 17910019)

Interactions in context:
- U 0126 promotes the reaction [the compound results in increased cleavage of CASP2 protein] (PMID 21616090)
- 2-morpholin-4-yl-6-thianthren-1-yl-pyran-4-one promotes the reaction [the compound results in increased cleavage of CASP7 protein] (PMID 21616090)
- CDKN1A gene mutant form promotes the reaction [the compound results in increased cleavage of CASP7 protein] (PMID 21616090)
- PI103 promotes the reaction [the compound results in increased cleavage of CASP7 protein] (PMID 21616090)
- TP53 gene mutant form promotes the reaction [the compound results in increased cleavage of CASP7 protein] (PMID 21616090)
- U 0126 promotes the reaction [the compound results in increased cleavage of CASP7 protein] (PMID 21616090)
- CDKN1A gene mutant form promotes the reaction [the compound results in increased phosphorylation of H2AX protein] (PMID 21616090)
- CDKN1A protein results in decreased susceptibility to the compound (PMID 21616090)
- 2-morpholin-4-yl-6-thianthren-1-yl-pyran-4-one promotes the reaction [the compound results in increased phosphorylation of H2AX protein] (PMID 21616090)
- PI103 promotes the reaction [the compound results in increased phosphorylation of H2AX protein] (PMID 21616090)
- TP53 gene mutant form promotes the reaction [the compound results in increased phosphorylation of H2AX protein] (PMID 21616090)
- U 0126 promotes the reaction [the compound results in increased phosphorylation of H2AX protein] (PMID 21616090)
- the compound inhibits the reaction [cobaltous chloride results in increased expression of HIF1A protein] (PMID 25446852)
- the compound inhibits the reaction [cobaltous chloride results in increased phosphorylation of MTOR protein] (PMID 25446852)
- 3-methyladenine promotes the reaction [the compound results in increased cleavage of PARP1 protein] (PMID 21616090)
- bafilomycin A1 promotes the reaction [the compound results in increased cleavage of PARP1 protein] (PMID 21616090)
- benzoylcarbonyl-valyl-aspartyl-valyl-alanyl-aspartyl-fluoromethyl ketone inhibits the reaction [the compound results in increased cleavage of PARP1 protein] (PMID 21616090)
- U 0126 promotes the reaction [the compound results in increased cleavage of PARP1 protein] (PMID 21616090)
- the compound inhibits the reaction [cobaltous chloride results in increased phosphorylation of RPS6KB1 protein] (PMID 25446852)
- TP53 protein results in decreased susceptibility to the compound (PMID 21616090)
- the compound inhibits the reaction [cobaltous chloride results in increased expression of VEGFA protein] (PMID 25446852)

Effects on cell and tissue processes:
- the compound inhibits the reaction [Vascular Endothelial Growth Factors results in increased positive regulation of angiogenesis], in Human Umbilical Vein Endothelial Cells (PMID 25446852)
- the compound results in increased positive regulation of apoptotic process, in Lung, Epithelial Cells, Cell Line, Tumor (PMID 25446852)
- the compound inhibits the reaction [cobaltous chloride results in increased positive regulation of protein kinase B signaling], in Lung, Epithelial Cells, Cell Line, Tumor (PMID 25446852)
- the compound results in decreased positive regulation of protein kinase B signaling, in Lung, Epithelial Cells, Cell Line, Tumor (PMID 25446852)

Compound: Flavanones (MeSH D044950)
